Organism: Homo sapiens
Source: miRTarBase
Content: experimentally tested microRNA to target interactions; genes are those of the organism named

Repressed targets with strong evidence (59):
- APAF1 (apoptotic peptidase activating factor 1): Flow, Luciferase reporter assay, qRT-PCR, Western blot; Luciferase reporter assay, Wetsern blot (site AAGAUUUUUCUAAGAAAUGUGAA); PMID 24249161, 24952592
- ATAT1 (alpha tubulin acetyltransferase 1): Luciferase reporter assay, Reporter assay; PMID 15131085
- CDH1 (cadherin 1): qRT-PCR, Western blot (site AUCUCUUUUUAUUUAAAUGUGAA); PMID 22752005
- CHUK (component of inhibitor of nuclear factor kappa B kinase complex): Luciferase reporter assay; PMID 27537390
- CXCL12 (C-X-C motif chemokine ligand 12): Luciferase reporter assay, Reporter assay;Other; PMID 14697198
- CXCL8 (C-X-C motif chemokine ligand 8): Luciferase reporter assay, qRT-PCR, Western blot; Western blot; PMID 24498188, 26314966
- ERBB4 (erb-b2 receptor tyrosine kinase 4): Luciferase reporter assay, Western blotting, qRT-PCR (site CUGUAUGUUUGAAAAUGUGAA); PMID 37290686
- FANCG (FA complementation group G): Immunoblot, Luciferase reporter assay, qRT-PCR, Western blot (site CACCAUCAUUAGGAAUGUGAC); PMID 21750350
- FAS (Fas cell surface death receptor): Flow, Luciferase reporter assay, Microarray, Western blot; PMID 23804233
- FOXA1 (forkhead box A1): Luciferase reporter assay, qRT-PCR, Western blot; PMID 27274280
- FOXO3 (forkhead box O3): Immunoblot, Luciferase reporter assay, qRT-PCR (site GGAGAAAAGAGA-AAUGUGUGC, G-----CCAUUUAGCAUGCGUGUGAG); Immunoblot, Luciferase reporter assay, qRT-PCR (site GGAGAAAAGAGA-AAUGUGUGC); PMID 22084234, 22095742
- FZD5 (frizzled class receptor 5): qRT-PCR, Microarray, Western blot; PMID 25422915
- G6PC1 (glucose-6-phosphatase catalytic subunit 1): Luciferase reporter assay; PMID 22318941
- GJA1 (gap junction protein alpha 1): Luciferase reporter assay, IlluminaExpressionArrays, Protein Immunoblot Analyses; Luciferase reporter assay, qRT-PCR, Western blot; PMID 26191074, 26283635
- GLS (glutaminase): Luciferase reporter assay, qRT-PCR, Western blot; PMID 27411920
- HAS2 (hyaluronan synthase 2): Luciferase reporter assay, Western blotting, qRT-PCR, Immunocytochemistry (ICC) (site AAAAAUCCUGCCCAAAAUGUGAA); PMID 31933920
- HES1 (hes family bHLH transcription factor 1): Immunofluorescence, Luciferase reporter assay, Northern blot, Western blot (site UGGAACUCACUGGAAAGUGAC); Luciferase reporter assay; PMID 12808467, 15066185
- HMGB2 (high mobility group box 2): Luciferase reporter assay, qRT-PCR, Western blot; PMID 23986579
- HMGN2 (high mobility group nucleosomal binding domain 2): Luciferase reporter assay (site UUAAACAACAUGCUAAAUGUGAA, UUAAACAACAUGCUACCCUCUCA); PMID 23437179
- HNF1B (HNF1 homeobox B): qRT-PCR, Microarray, Western blot; PMID 25422915
- HOXB4 (homeobox B4): Luciferase reporter assay, Western blot (site CCUAGACUGAAAAUGAAUGUGAA); PMID 23630040
- HOXC8 (homeobox C8): Luciferase reporter assay, Western blotting, qRT-PCR, in vitro cullelar assays (site AATTCTCTGTTTATGCAATGTGCT); PMID 38348790
- HSP90AA1 (heat shock protein 90 alpha family class A member 1): Immunocytochemistry, qRT-PCR, Western blot; PMID 25395240
- IL6R (interleukin 6 receptor): GFP reporter assay, Microarray, qRT-PCR, Western blot (site UAAAUGUGAAU, ACAAUGUGAAA); PMID 20698883
- IRF1 (interferon regulatory factor 1): Luciferase reporter assay, qRT-PCR, Western blot, GFP reporter assay (site CCAAAGCCAGUGAAAUGUGAA, CCAAAGCCAGUGAAUGUGAA); Immunofluorescence, Luciferase reporter assay, qRT-PCR, Western blot (site CCAAAGCCAGUGAAAUGUGAA); PMID 23785404, 27279136
- KLF3 (KLF transcription factor 3): Luciferase reporter assay, Western blot (site GGGUCAGACCUAAAGAAUGUGAA); PMID 23918807
- LAMP1 (lysosome associated membrane protein 1): Luciferase reporter assay, qRT-PCR (site ucAAAUCUGCUUCAUCCAAUGUGAa, ucugcgCUGUGUACAAUGUGAg); PMID 25030422
- LDHA (lactate dehydrogenase A): Luciferase reporter assay, qRT-PCR; PMID 23064179
- LDHB (lactate dehydrogenase B): Luciferase reporter assay, qRT-PCR; PMID 23064179
- LPAR1 (lysophosphatidic acid receptor 1): Luciferase reporter assay, qRT-PCR, Western blot; PMID 23711961
- LRP5 (LDL receptor related protein 5): Luciferase reporter assay, qRT-PCR, Western blot (site UUUUAAAAACAUGAGAAAUGUGAACUGUGA, UUUUAAAAACAUGAGAAGUAUAAGCUGUGA); PMID 26774446
- MEF2C (myocyte enhancer factor 2C): Luciferase reporter assay (site gttctggaggagaacaaggtgaaa, attcccttctcttggaatctcaag); PMID 26897085
- MT2A (metallothionein 2A): Immunofluorescence, Immunohistochemistry, In situ hybridization, Luciferase reporter assay, qRT-PCR, Western blot (site CUUUUUCUAUGAAAUAAUGUGAA); PMID 23553990
- MYH1 (myosin heavy chain 1): Luciferase reporter assay, qRT-PCR, Western blot; PMID 22771720
- MYH2 (myosin heavy chain 2): Luciferase reporter assay, qRT-PCR, Western blot; PMID 22771720
- MYH4 (myosin heavy chain 4): Luciferase reporter assay, qRT-PCR, Western blot; PMID 22771720
- NEK6 (NIMA related kinase 6): Luciferase reporter assay (site GAAGACUAAUUUAUAAAUGUGAA); PMID 24942805
- POU4F2 (POU class 4 homeobox 2): Luciferase reporter assay; Flow, GFP reporter assay, Northern blot, qRT-PCR, Western blot; PMID 14697198, 20609388
- PPARGC1A (PPARG coactivator 1 alpha): Luciferase reporter assay (site AUAGCCAUGUACUAUAAUGUGAU, ACAGACAUUUUCAAUAAUGUGAA); PMID 22318941
- PPP2R5E (protein phosphatase 2 regulatory subunit B'epsilon): GFP reporter assay, qRT-PCR, Western blot (site GAUACAAUUUUCAAAUGUGAA, GAUACAAUUUUCAUAAGAGUA); PMID 24997345
- PRKCA (protein kinase C alpha): Luciferase reporter assay, Western blotting, qRT-PCR; PMID 33738140
- PTEN (phosphatase and tensin homolog): Luciferase reporter assay, qRT-PCR, Western blot (site UUGUUUUUCCUUUGGAAUGUGAA); Flow, Luciferase reporter assay, qRT-PCR, Western blot (site ---uacuauuguaaagcuaaugugaa---, ---uuauuuuuccuuuggaaugugaa---); Luciferase reporter assay; Luciferase reporter assay, qRT-PCR, Western blot, Flow, microarray; Luciferase reporter assay, Western blotting, Microarray, qRT-PCR, Immunohistochemistry (IHC), in vitro cullelar assays, Immunofluorescence, ELISA (site UACUAUUGUAAAGCUAAUGUGAA); PMID 23019365, 24317043, 24101522, 32939233, 34026068, 32232005, 33669508, 37904170
- PTPN11 (protein tyrosine phosphatase non-receptor type 11): Luciferase reporter assay; PMID 23420868
- RGS5 (regulator of G protein signaling 5): Luciferase reporter assay; PMID 25810883
- SLC25A15 (solute carrier family 25 member 15): Luciferase reporter assay, qRT-PCR; PMID 31733095
- SMAD3 (SMAD family member 3): Immunofluorescence, Luciferase reporter assay, qRT-PCR, Western blot; Luciferase reporter assay, Western blot; PMID 27318087, 27601936
- SMAD5 (SMAD family member 5): Luciferase reporter assay, qRT-PCR, Western blot; PMID 26400397
- SPRY2 (sprouty RTK signaling antagonist 2): ChIP-seq, Luciferase reporter assay, qRT-PCR, Western blot; PMID 23649631
- ST7L (suppression of tumorigenicity 7 like): Luciferase reporter assay; PMID 27537390
- STAT3 (signal transducer and activator of transcription 3): Immunofluorescence, Luciferase reporter assay, Western blot; PMID 26314966
- TERF2 (telomeric repeat binding factor 2): Luciferase reporter assay; PMID 25753893
- TJP1 (tight junction protein 1): Luciferase reporter assay, Western blotting, Microarray, qRT-PCR, Immunohistochemistry (IHC), in vitro cullelar assays, Immunofluorescence, ELISA (site UAUAGGAACUUAAAUAAUGUGAA); PMID 37904170
- TMEM64 (transmembrane protein 64): Luciferase reporter assay, Western blot (site AAUGUGA, ACACUGA); PMID 27606130
- TNFAIP3 (TNF alpha induced protein 3): PAR-CLIP, luciferasereporterassay, westernblotting, qrt-pcr; PMID 34201504
- TOP1 (DNA topoisomerase I): Flow, Luciferase reporter assay, qRT-PCR, Western blot; Luciferase reporter assay, qRT-PCR, Western blot (site GAGUGUUCCUUUUUAAAUGUGAA, AAAAAGCAGAAUUUUAAUGUGAA); PMID 23158364, 24103454
- TRAF5 (TNF receptor associated factor 5): Luciferase reporter assay, Western blotting, Immunohistochemistry (IHC), qRT-PCR (site ACAGUAAUAAAUCAAUGUGAG); PMID 34249436
- TSC1 (TSC complex subunit 1): Luciferase reporter assay, qRT-PCR, Western blot, Microarray; PMID 25452577
- VEGFA (vascular endothelial growth factor A): Luciferase reporter assay, Western blotting, qRT-PCR (site auguuuauguauauAUGUGAu); PMID 34765018
- XIAP (X-linked inhibitor of apoptosis): Microarray, qRT-PCR, Western blot (site 5'CUGAUUGAAUGUGUGAUGUGAAC3', 5'AACCUUUUUGGUGCCAAUGUGAA3'); PMID 26439986

Tested and not found to be a functional target (1):
- HIP1R (huntingtin interacting protein 1 related): Luciferase reporter assay; PMID 26898757

Weak evidence from CLASH, PMID 23622248 (65):
- CSDE1 (cold shock domain containing E1)
- SCAMP2 (secretory carrier membrane protein 2)
- IMPDH2 (inosine monophosphate dehydrogenase 2)
- TXNL4A (thioredoxin like 4A)
- CCL8 (C-C motif chemokine ligand 8)
- CNOT1 (CCR4-NOT transcription complex subunit 1)
- PEX26 (peroxisomal biogenesis factor 26)
- KLF12 (KLF transcription factor 12)
- PAFAH1B3 (platelet activating factor acetylhydrolase 1b catalytic subunit 3)
- CNOT9 (CCR4-NOT transcription complex subunit 9)
- ACTN4 (actinin alpha 4)
- H3C2 (H3 clustered histone 2)
- STT3B (STT3 oligosaccharyltransferase complex catalytic subunit B)
- FASTKD1 (FASTK mitochondrial RNA regulator 1)
- SLC27A4 (solute carrier family 27 member 4)
- FASTKD5 (FASTK mitochondrial RNA regulator 5)
- FKBP4 (FKBP prolyl isomerase 4)
- KDM3B (lysine demethylase 3B)
- PSAP (prosaposin)
- TCF25 (TCF25 ribosome quality control complex subunit)
- SLC6A15 (solute carrier family 6 member 15)
- GGA3 (golgi associated, gamma adaptin ear containing, ARF binding protein 3)
- RPS5 (ribosomal protein S5)
- ASNS (asparagine synthetase (glutamine-hydrolyzing))
- UBALD1 (UBA like domain containing 1)
- HCFC1 (host cell factor C1)
- PKM (pyruvate kinase M1/2)
- CAMKV (CaM kinase like vesicle associated)
- ZBTB10 (zinc finger and BTB domain containing 10)
- HNRNPUL1 (heterogeneous nuclear ribonucleoprotein U like 1)
- FAU (FAU ubiquitin like and ribosomal protein S30 fusion)
- KIF22 (kinesin family member 22)
- SLC6A6 (solute carrier family 6 member 6)
- FLNA (filamin A)
- MCU (mitochondrial calcium uniporter)
- NLK (nemo like kinase)
- EGLN3 (egl-9 family hypoxia inducible factor 3)
- HIVEP1 (HIVEP zinc finger 1)
- USP34 (ubiquitin specific peptidase 34)
- ADAM9 (ADAM metallopeptidase domain 9)
- SSRP1 (structure specific recognition protein 1)
- RPS4X (ribosomal protein S4 X-linked)
- ITPKC (inositol-trisphosphate 3-kinase C)
- TNRC6A (trinucleotide repeat containing adaptor 6A)
- GMPS (guanosine monophosphate synthase)
- NUP153 (nucleoporin 153)
- CCT5 (chaperonin containing TCP1 subunit 5)
- CD302 (CD302 molecule)
- MYH10 (myosin heavy chain 10)
- ATP5F1A (ATP synthase F1 subunit alpha)
- PSMC3 (proteasome 26S subunit, ATPase 3)
- ABCD1 (ATP binding cassette subfamily D member 1)
- DDX5 (DEAD-box helicase 5)
- SEPTIN2 (septin 2)
- GNB2 (G protein subunit beta 2)
- MRPS34 (mitochondrial ribosomal protein S34)
- TRRAP (transformation/transcription domain associated protein)
- BCAP29 (B cell receptor associated protein 29)
- LEMD2 (LEM domain nuclear envelope protein 2)
- C2orf69 (chromosome 2 open reading frame 69)
- PDCD6IP (programmed cell death 6 interacting protein)
- RESF1 (retroelement silencing factor 1)
- BAZ2A (bromodomain adjacent to zinc finger domain 2A)
- GRTP1 (growth hormone regulated TBC protein 1)
- KIF20A (kinesin family member 20A)

Weak evidence from HITS-CLIP, PMID 19536157 (4):
- BSDC1 (BSD domain containing 1)
- CENPM (centromere protein M)
- FAM91A1 (family with sequence similarity 91 member A1)
- PALS2 (protein associated with LIN7 2, MAGUK p55 family member)

Weak evidence from HITS-CLIP, PMID 21572407 (1):
DYNC2LI1

Weak evidence from HITS-CLIP, PMID 23313552 (11):
- ADAM17 (ADAM metallopeptidase domain 17)
- MMGT1 (membrane magnesium transporter 1)
- PTGFRN (prostaglandin F2 receptor inhibitor)
- PTPDC1 (protein tyrosine phosphatase domain containing 1)
- RNF38 (ring finger protein 38)
- RNMT (RNA guanine-7 methyltransferase)
- TOPBP1 (DNA topoisomerase II binding protein 1)
- USP5 (ubiquitin specific peptidase 5)
- ZNF253 (zinc finger protein 253)
- ZNF267 (zinc finger protein 267)
- ZNF682 (zinc finger protein 682)

Weak evidence from HITS-CLIP, PMID 23824327 (21):
BTLA, CELF1, CRLS1, EN2, FBN2, FNIP1, FOXR2, HAPLN1, NDUFV3, PLAG1, RPSA2, S100A7A, SLC35G3, SNTG1, SOD2, TBL2, THUMPD3, TLR6, TNFAIP8, ZNF319, ZNF550

Weak evidence from HITS-CLIP, PMID 28735896 (1):
- P2RY11 (purinergic receptor P2Y11)

Weak evidence from Immunoblot, qRT-PCR, PMID 28000445 (1):
TRIM63

Weak evidence from Microarray, qRT-PCR, PMID 31611205 (1):
- TGFB2 (transforming growth factor beta 2)

Weak evidence from Next Generation Sequencing (NGS), qRT-PCR, PMID 27570566 (1):
- SOCS6 (suppressor of cytokine signaling 6)

Weak evidence from PAR-CLIP, PMID 20371350 (12):
- ADD3 (adducin 3)
- ARL6IP1 (ARL6 interacting reticulophagy regulator 1)
- LMAN2 (lectin, mannose binding 2)
- LMNB1 (lamin B1)
- PTPN14 (protein tyrosine phosphatase non-receptor type 14)
- QSER1 (glutamine and serine rich 1)
- RPP14 (ribonuclease P/MRP subunit p14)
- SEMA6D (semaphorin 6D)
- SWAP70 (switching B cell complex subunit SWAP70)
- TPM3 (tropomyosin 3)
- WEE1 (WEE1 G2 checkpoint kinase)
- ZNF117 (zinc finger protein 117)

Weak evidence from PAR-CLIP, PMID 21572407 (10):
BRWD1 FAM222B FUT4 RPL7L1 SESN2 TRIM59 TSNAX ZCCHC2 ZIK1 ZNF273

Weak evidence from PAR-CLIP, PMID 22012620 (19):
- MTAP (methylthioadenosine phosphorylase)
- RNF111 (ring finger protein 111)
- KIAA1210 (KIAA1210)
- ERBIN (erbb2 interacting protein)
- NLGN4X (neuroligin 4 X-linked)
- CEP57L1 (centrosomal protein 57 like 1)
- DNAJC21 (DnaJ heat shock protein family (Hsp40) member C21)
- JMJD1C (jumonji domain containing 1C)
- PPIC (peptidylprolyl isomerase C)
- ZNF138 (zinc finger protein 138)
- MAP1B (microtubule associated protein 1B)
- ACSS3 (acyl-CoA synthetase short chain family member 3)
- TOR1AIP1 (torsin 1A interacting protein 1)
- ETNK1 (ethanolamine kinase 1)
- MC2R (melanocortin 2 receptor)
- PIGM (phosphatidylinositol glycan anchor biosynthesis class M)
- ADAM28 (ADAM metallopeptidase domain 28)
- STAMBPL1 (STAM binding protein like 1)
- NOL11 (nucleolar protein 11)

Weak evidence from PAR-CLIP, PMID 22100165 (1):
ZNF704

Weak evidence from PAR-CLIP, PMID 23446348 (12):
- ZNF257 (zinc finger protein 257)
- SSR1 (signal sequence receptor subunit 1)
- ZNF208 (zinc finger protein 208)
- HS2ST1 (heparan sulfate 2-O-sulfotransferase 1)
- ZNF701 (zinc finger protein 701)
- VCAM1 (vascular cell adhesion molecule 1)
- ZNF578 (zinc finger protein 578)
- DSTN (destrin, actin depolymerizing factor)
- ZNF268 (zinc finger protein 268)
- DOCK4 (dedicator of cytokinesis 4)
- VAV3 (vav guanine nucleotide exchange factor 3)
- PNRC2 (proline rich nuclear receptor coactivator 2)

Weak evidence from PAR-CLIP, PMID 23592263 (20):
- SPTY2D1 (SPT2 chromatin protein domain containing 1)
- HMGCS1 (3-hydroxy-3-methylglutaryl-CoA synthase 1)
- C8orf58 (chromosome 8 open reading frame 58)
- ZNF275 (zinc finger protein 275)
- STS (steroid sulfatase)
- STARD7 (StAR related lipid transfer domain containing 7)
- NUFIP2 (nuclear FMR1 interacting protein 2)
- TMEM170A (transmembrane protein 170A)
- ATXN7L3B (ataxin 7 like 3B)
- KLF10 (KLF transcription factor 10)
- NACC1 (nucleus accumbens associated 1)
- MCFD2 (multiple coagulation factor deficiency 2, ER cargo receptor complex subunit)
- PDIA6 (protein disulfide isomerase family A member 6)
- TNPO1 (transportin 1)
- ZNF426 (zinc finger protein 426)
- CNN2 (calponin 2)
- SDHD (succinate dehydrogenase complex subunit D)
- SERINC3 (serine incorporator 3)
- TMED7 (transmembrane p24 trafficking protein 7)
- MGAT5 (alpha-1,6-mannosylglycoprotein 6-beta-N-acetylglucosaminyltransferase)

Weak evidence from PAR-CLIP, PMID 24398324 (8):
- CNOT6 (CCR4-NOT transcription complex subunit 6)
- DCP2 (decapping mRNA 2)
- POM121C (POM121 transmembrane nucleoporin C)
- RPRD2 (regulation of nuclear pre-mRNA domain containing 2)
- UQCRFS1 (ubiquinol-cytochrome c reductase, Rieske iron-sulfur polypeptide 1)
- ZNF281 (zinc finger protein 281)
- ZNF485 (zinc finger protein 485)
- ZNF669 (zinc finger protein 669)

Weak evidence from PAR-CLIP, PMID 26701625 (3):
GNAI3, GRK2, PIK3R1

Weak evidence from PAR-CLIP, PMID 27292025 (4):
- DYNLL2 (dynein light chain LC8-type 2)
- FSD1L (fibronectin type III and SPRY domain containing 1 like)
- GTF3C4 (general transcription factor IIIC subunit 4)
- TXNIP (thioredoxin interacting protein)

Weak evidence from TRAP, PMID 24510096 (1):
- MYC (MYC proto-oncogene, bHLH transcription factor)

Weak evidence from qRT-PCR, PMID 25445205 (2):
FOXM1 HRG

microRNA: hsa-miR-23a-3p
